Construction of pALH251 for complementation of inactivated rpoN with constitutively expressed rpoS
Expression of Borrelia burgdorferi OspC and DbpA is controlled by a RpoN–RpoS regulatory pathway. Anette Hübner, et al. Proc Natl Acad Sci U S A. 2001 Oct 23;98(22):12724-12729. PMC60121, F2

Construction of pALH251 for complementation of inactivated rpoN with constitutively expressed rpoS. (a) A 965-bp fragment was excised from pJRS525 and a 1,158-bp fragment containing a PflaB-kan promoter fusion was inserted into the AlwNI and FspI sites, yielding pALH227. (b) pALH251 was obtained on ligating a PflgB-rpoS fusion construct (1,224 bp) into the BamHI and NcoI sites of the multiple cloning site of pALH227.

Candidate Homo sapiens genes, from OCR of the figure and alias matching: SMCP, MOCOS, ZC4H2, NDE1, PRDX1, PRDX1P1, S100A4, ATL1, AIFM2, NEO1, GDF15
